Pla2g1b (Phospholipase A2, P04055), Rattus norvegicus

Lipid metabolism enzyme curated in SwissLipids (SLP:000001183). Curated reactions: 7.

- 1-hexadecanoyl-2-(9Z-octadecenoyl)-sn-glycero-3-phospho-(1'-sn-glycerol) + H2O => H+ + (9Z)-octadecenoate + 1-hexadecanoyl-sn-glycero-3-phospho-(1'-sn-glycerol) [RHEA:40920]
- 1 1-hexadecanoyl-2-(9Z,12Z-octadecadienoyl)-sn-glycero-3-phospho-(N-hexadecanoyl)-ethanolamine + 1 H2O => 1 H+ + 1 1-hexadecanoyl-sn-glycero-3-phospho-(N-hexadecanoyl)-ethanolamine + 1 (9Z,12Z)-octadecadienoate [RHEA:56425]
- H2O + 1-hexadecanoyl-2-(9Z,12Z-octadecadienoyl)-sn-glycero-3-phosphoethanolamine => 1-hexadecanoyl-sn-glycero-3-phosphoethanolamine + (9Z,12Z)-octadecadienoate + H+ [RHEA:40816]
- H2O + 1,2-di(9Z-octadecenoyl)-sn-glycero-3-phospho-(N-hexadecanoyl)-ethanolamine => H+ + 1-(9Z-octadecenoyl)-sn-glycero-3-phospho-(N-hexadecanoyl)-ethanolamine + (9Z)-octadecenoate [RHEA:45425]
- 1,2-dihexadecanoyl-sn-glycero-3-phosphocholine + H2O => 1-hexadecanoyl-sn-glycero-3-phosphocholine + hexadecanoate + H+ [RHEA:41224]
- 1-hexadecanoyl-2-(5Z,8Z,11Z,14Z-eicosatetraenoyl)-sn-glycero-3-phosphocholine + H2O => 1-hexadecanoyl-sn-glycero-3-phosphocholine + H+ + (5Z,8Z,11Z,14Z)-eicosatetraenoate [RHEA:40428]
- 1-hexadecanoyl-2-(9Z-octadecenoyl)-sn-glycero-3-phosphocholine + H2O => (9Z)-octadecenoate + H+ + 1-hexadecanoyl-sn-glycero-3-phosphocholine [RHEA:38780]